# Alphavirus polyprotein P1234
KEGG ortholog K25300
Symbol: gp1

[Pathways]
* Viral genome structure (map03230)
* Virion - Flavivirus and Alphavirus (map03264)

[Functional classification]
* KEGG Orthology (KO) > Brite Hierarchies > Viral protein families > Viral proteins
* Viral proteins > +ssRNA viruses > Alphavirus

[References]
* Khan AH et al. Complete nucleotide sequence of chikungunya virus and evidence for an internal polyadenylation site. J Gen Virol 83:3075-84 (2002) PMID:12466484
